Organism: Pseudomonas savastanoi pv. phaseolicola (strain 1448A / Race 6) (Pseudomonas syringae pv. phaseolicola (strain 1448A / Race 6))

Sub-pathway: L-tryptophan from chorismate
Step 2 of 5: Anthranilate phosphoribosyltransferase, gene trpD (PSPPH_0673), UniProt Q48NP8, EC 2.4.2.18
  N-(5-phospho-beta-D-ribosyl)anthranilate + diphosphate = 5-phospho-alpha-D-ribose 1-diphosphate + anthranilate [RHEA:11768]
  Cofactors: Mg(2+)
  Function: Catalyzes the transfer of the phosphoribosyl group of 5-phosphorylribose-1-pyrophosphate (PRPP) to anthranilate to yield N-(5'-phosphoribosyl)-anthranilate (PRA).
  Evidence for the pathway: by sequence model
Step 3 of 5: N-(5'-phosphoribosyl)anthranilate isomerase, gene trpF (PSPPH_1657), UniProt Q48L25, EC 5.3.1.24
  N-(5-phospho-beta-D-ribosyl)anthranilate = 1-(2-carboxyphenylamino)-1-deoxy-D-ribulose 5-phosphate [RHEA:21540]
  Evidence for the pathway: by sequence model
Step 4 of 5: Indole-3-glycerol phosphate synthase, gene trpC (PSPPH_0674), UniProt Q48NP7, EC 4.1.1.48
  1-(2-carboxyphenylamino)-1-deoxy-D-ribulose 5-phosphate + H(+) = (1S,2R)-1-C-(indol-3-yl)glycerol 3-phosphate + CO2 + H2O [RHEA:23476]
  Evidence for the pathway: by sequence model
Step 5 of 5: Tryptophan synthase alpha chain, gene trpA (PSPPH_0035), UniProt Q48QG7, EC 4.2.1.20
  (1S,2R)-1-C-(indol-3-yl)glycerol 3-phosphate + L-serine = D-glyceraldehyde 3-phosphate + L-tryptophan + H2O [RHEA:10532]
  Evidence for the pathway: by sequence model
Step 5 of 5: Tryptophan synthase beta chain, gene trpB (PSPPH_0036), UniProt Q48QG6, EC 4.2.1.20
  (1S,2R)-1-C-(indol-3-yl)glycerol 3-phosphate + L-serine = D-glyceraldehyde 3-phosphate + L-tryptophan + H2O [RHEA:10532]
  Cofactors: pyridoxal 5'-phosphate
  Evidence for the pathway: by sequence model

Pathway: L-tryptophan biosynthesis (amino-acid biosynthesis) in Pseudomonas savastanoi pv. phaseolicola (strain 1448A / Race 6) (Pseudomonas syringae pv. phaseolicola (strain 1448A / Race 6)).
